# IscR regulon

Organism: Pseudomonas entomophila L48
Source: RegPrecise 3
Regulator type: Transcription factor
Regulation mode: activator (repressor)
Size: 9 genes in 2 operons
Method: comparative genomics reconstruction; positions are relative to the first gene's start codon

Regulated operons:
- erpA. Site: ATTCTTGACCGATTTTCTCGGAGAA at -79 (score 6.7). Genes: erpA (PSEEN0461): ErpA, essential respiratory protein A / probable iron binding protein from the HesB_IscA_SufA family.
- iscR-iscS-iscU-iscA-hscB-hscA-fdx-yfhJ. Site: ATAGTTGACTTAAATGCTCGGGAAT at -70 (score 7). Genes: iscR (PSEEN1009): Iron-sulfur cluster regulator IscR; iscS (PSEEN1010): Cysteine desulfurase (EC 2.8.1.7), IscS subfamily; iscU (PSEEN1011): Iron-sulfur cluster assembly scaffold protein IscU; iscA (PSEEN1012): Iron binding protein IscA for iron-sulfur cluster assembly; hscB (PSEEN1013): Chaperone protein HscB; hscA (PSEEN1014): Chaperone protein HscA; fdx (PSEEN1015): ferredoxin, 2Fe-2S type, ISC system; yfhJ (PSEEN1016): putative Fe-S cluster assembly protein.

Biological process: Iron-sulfur cluster biogenesis
Effector: Iron-sulfur cluster redox state
Regulator family: Rrf2
Regulator locus tag: PSEEN1009
Regulog: IscR - Pseudomonadaceae
